# CueR regulon

Organism: Delftia acidovorans SPH-1
Source: RegPrecise 3
Regulator type: Transcription factor
Regulation mode: activator (repressor)
Size: 3 genes in 2 operons
Method: comparative genomics reconstruction; positions are relative to the first gene's start codon

Regulated operons:
- copZ-cueR. Site: ACCTTGCCATGGTGTCAGGGT at -77 (score 5.3). Genes: copZ (Daci_0035): Copper chaperone; cueR (Daci_0034): Copper resistance ranscriptional regulator, MerR family.
- copA2. Site: ACCTTGACATGGTGGCAATCT at -58 (score 4.9). Genes: copA2 (Daci_5724): Copper-translocating P-type ATPase (EC 3.6.3.4).

Biological process: Copper resistance
Effector: Copper ion, (Cu+)
Regulator family: MerR
Regulator locus tag: Daci_0034
Regulog: CueR - Comamonadaceae
